Relations of Homo sapiens GAA in Recon X, through Pathway Commons
These relations were computed from reaction records, so a cited paper may support only one of the underlying steps.

GAA controls consumption of alpha-maltotriose [PMID 3049072]; maltose [PMID 3049072].
GAA controls production of D-glucopyranose [PMID 3049072, 5466143]; maltose [PMID 3049072].